MNXR101518: UDPgalactose 1,2-diacylglycerol 3-beta-D-galactosyltransferase (n-C18 1)

Reaction: UDP (MNXM1102128) + 1,2-Diacyl-3-beta-D-galactosyl-sn-glycerol (n-C18 1) (MNXM146473) = UDP-alpha-D-galactose (MNXM1104754) + 1,2-Diacyl-sn-glycerol (dioctadec-9-enoyl, n-C18 1) (MNXM147348)
Not balanced or not checked.
Compounds:
- UDP (MNXM1102128; chebi:58223), C9H11N2O12P2, charge -3, SMILES O=C1C=CN([C@@H]2O[C@H](COP(=O)([O-])OP(=O)([O-])[O-])[C@@H](O)[C@H]2O)C(=O)N1
- 1,2-Diacyl-3-beta-D-galactosyl-sn-glycerol (n-C18 1) (MNXM146473; biggM:mgdg181_9)
- UDP-alpha-D-galactose (MNXM1104754; chebi:66914), C15H22N2O17P2, charge -2, SMILES O=C1C=CN([C@@H]2O[C@H](COP(=O)([O-])OP(=O)([O-])O[C@H]3O[C@H](CO)[C@H](O)[C@H](O)[C@H]3O)[C@@H](O)[C@H]2O)C(=O)N1
- 1,2-Diacyl-sn-glycerol (dioctadec-9-enoyl, n-C18 1) (MNXM147348; biggM:12dgr181_9)

The same reaction in each source database:
- BiGG MGDG181_9 (UDPgalactose 1,2-diacylglycerol 3-beta-D-galactosyltransferase (n-C18 1)): H+ + UDP C9H11N2O12P2 + 1,2-Diacyl-3-beta-D-galactosyl-sn-glycerol (n-C18 1) = UDPgalactose + 1,2-Diacyl-sn-glycerol (dioctadec-9-enoyl, n-C18 1)
